Tyrosine, Tryptophan, and Phenylalanine Metabolism in Escherichia coli DH1
Subsystem of iEcDH1_1363, a genome-scale metabolic model of Escherichia coli DH1. It holds 23 reactions and 24 genes.
The model file names no subsystems; reactions are grouped by the subsystem or pathway that their identifiers have in BiGG, VMH, KEGG or MetaCyc, so a group may be only a fragment of its pathway.

reaction | equation | compartment | EC | gene rule | PMID
3-deoxy-D-arabino-heptulosonate 7-phosphate synthetase | D-Erythrose 4-phosphate + H2O + Phosphoenolpyruvate => 2-Dehydro-3-deoxy-D-arabino-heptonate 7-phosphate + Phosphate | cytosol | 2.5.1.54 | EcDH1_1073 or EcDH1_2888 or EcDH1_1938 | -
3-dehydroquinate synthase | 2-Dehydro-3-deoxy-D-arabino-heptonate 7-phosphate => 3-Dehydroquinate + Phosphate | cytosol | 4.2.3.4 | EcDH1_0324 | -
3-dehydroquinate dehydratase, irreversible | 3-Dehydroquinate => 3-Dehydroshikimate + H2O | cytosol | 4.2.1.10 | EcDH1_1949 | -
Shikimate dehydrogenase | 3-Dehydroshikimate + H+ + NADPH <=> NADP+ + Shikimate | cytosol | 1.1.1.25, 1.1.1.282 | EcDH1_1950 or EcDH1_0432 | -
Shikimate kinase | ATP + Shikimate => ADP + H+ + Shikimate 5-phosphate | cytosol | 2.7.1.71 | EcDH1_0323 or EcDH1_3220 | -
3-phosphoshikimate 1-carboxyvinyltransferase | Phosphoenolpyruvate + Shikimate 5-phosphate <=> 5-O-(1-Carboxyvinyl)-3-phosphoshikimate + Phosphate | cytosol | 2.5.1.19 | EcDH1_2735 | -
Chorismate synthase | 5-O-(1-Carboxyvinyl)-3-phosphoshikimate => Chorismate + Phosphate | cytosol | 4.2.3.5 | EcDH1_1327 | -
Anthranilate synthase | Chorismate + L-Glutamine => Anthranilate + L-Glutamate + H+ + Pyruvate | cytosol | 4.1.3.27 | EcDH1_2385 and EcDH1_2384 | -
Acetyl-CoA:anthranilate acetyltransferase | Acetyl-CoA + Anthranilate => N-Acetylanthranilate + CoA | cytosol | - | EcDH1_2184 | -
Anthranilate phosphoribosyltransferase | Anthranilate + 5-Phospho-alpha-D-ribose 1-diphosphate => Diphosphate + N-(5-Phospho-D-ribosyl)anthranilate | cytosol | 2.4.2.18 | EcDH1_2385 | -
Phosphoribosylanthranilate isomerase (irreversible) | N-(5-Phospho-D-ribosyl)anthranilate => 1-(2-Carboxyphenylamino)-1-deoxy-D-ribulose 5-phosphate | cytosol | 5.3.1.24 | EcDH1_2386 | -
Indole-3-glycerol-phosphate synthase | 1-(2-Carboxyphenylamino)-1-deoxy-D-ribulose 5-phosphate + H+ => C'-(3-Indolyl)-glycerol 3-phosphate + CO2 + H2O | cytosol | 4.1.1.48 | EcDH1_2386 | -
Tryptophan synthase (indoleglycerol phosphate) | C'-(3-Indolyl)-glycerol 3-phosphate + L-Serine => Glyceraldehyde 3-phosphate + H2O + L-Tryptophan | cytosol | 4.2.1.20 | EcDH1_2388 and EcDH1_2387 | -
Tryptophanase (L-tryptophan) | H2O + L-Tryptophan <=> Indole + Ammonium + Pyruvate | cytosol | 4.1.99.1 | EcDH1_4259 | -
Tryptophan synthase (indole) | Indole + L-Serine => H2O + L-Tryptophan | cytosol | 4.2.1.122, 4.2.1.20 | EcDH1_2388 and EcDH1_2387 | -
Tryptophan synthase (indoleglycerol phosphate) | C'-(3-Indolyl)-glycerol 3-phosphate => Glyceraldehyde 3-phosphate + Indole | cytosol | 4.1.2.8, 4.2.1.20 | EcDH1_2388 and EcDH1_2387 | -
Phenylalanine transaminase | 2-Oxoglutarate + L-Phenylalanine <=> L-Glutamate + Phenylpyruvate | cytosol | 2.6.1.57, 2.6.1.5, 2.6.1.9, 2.6.1.1 | EcDH1_3939 or EcDH1_2715 or EcDH1_4206 | -
Tyrosine transaminase | 2-Oxoglutarate + L-Tyrosine <=> 3-(4-Hydroxyphenyl)pyruvate + L-Glutamate | cytosol | 2.6.1.57, 2.6.1.5, 2.6.1.9, 2.6.1.1 | EcDH1_3939 or EcDH1_2715 | -
Chorismate mutase | Chorismate => Prephenate | cytosol | 5.4.99.5 | EcDH1_1075 or EcDH1_1074 | -
Prephenate dehydrogenase | NAD+ + Prephenate => 3-(4-Hydroxyphenyl)pyruvate + CO2 + NADH | cytosol | 1.3.1.12 | EcDH1_1074 | -
Prephenate dehydratase | H+ + Prephenate => CO2 + H2O + Phenylpyruvate | cytosol | 4.2.1.91, 4.2.1.51 | EcDH1_1075 | -
Quinate dehydrogenase | NAD+ + Quinate <=> 3-Dehydroquinate + 2 H+ + NADH | cytosol | 1.1.1.24, 1.1.1.282 | EcDH1_1950 | -
Phospho-L-tyrosine phosphatase (periplasmic) | H2O + Phosphotyrosine => Phosphate + L-Tyrosine | periplasm | - | EcDH1_3937 | -

Genes: EcDH1_2184, EcDH1_2385, EcDH1_2384, EcDH1_1075, EcDH1_1074, EcDH1_1327, EcDH1_1073, EcDH1_2888, EcDH1_1938, EcDH1_0324, EcDH1_1949, EcDH1_2386, EcDH1_3939, EcDH1_2715, EcDH1_4206, EcDH1_1950, EcDH1_0432, EcDH1_0323, EcDH1_3220, EcDH1_2735, EcDH1_4259, EcDH1_2388, EcDH1_2387, EcDH1_3937